# Adipate semialdehyde
KEGG compound C06102
Also called: Hexan-1-one-6-carboxylate; 6-Oxohexanoate; 6-Oxohexanoic acid

Properties:
  Formula: C6H10O3
  Exact mass: 130.0630
  Mol weight: 130.14

Reactions:
  6-Hydroxyhexan-6-olide <=> Adipate semialdehyde (R05098)
  Adipate semialdehyde + NADP+ + H2O <=> Adipate + NADPH + H+ (R05099, EC 1.2.1.4, 1.2.1.63)
  Adipate semialdehyde <=> Cyclohexane-1,2-dione + H2O (R05100, EC 3.7.1.11)
  6-Hydroxyhexanoic acid + NADP+ <=> Adipate semialdehyde + NADPH + H+ (R05231, EC 1.1.1.2)
  6-Hydroxyhexanoic acid + NAD+ <=> Adipate semialdehyde + NADH + H+ (R05283, EC 1.1.1.258)
  6-Aminohexanoate + 2-Oxoglutarate <=> Adipate semialdehyde + L-Glutamate (R05507, EC 2.6.1.116)

Pathways:
  Caprolactam degradation (map00930)
  Metabolic pathways (map01100)
  Microbial metabolism in diverse environments (map01120)
  Degradation of aromatic compounds (map01220)

Cross-references:
  PubChem: 8366
  ChEBI: 18322 2490
  NIKKAJI: J12.274B
